# Coumeroic acid
KEGG compound C12478

## Properties
Formula: C17H14N2O7
Exact mass: 358.0801
Mol weight: 358.3023

## Cross-references
PubChem: 582868
ChEBI: 31435
3DMET: B04531
NIKKAJI: J2.783.703D
